MNXR191666: reaction in the MetaNetX namespace

Reaction: nivalenol + H(+) + acetate = 4-acetylnivalenol + H2O
Mass and charge balanced.
Compounds:
- nivalenol (MNXM1107728; metacycM:CPD-18427), C15H20O7, charge 0, SMILES CC1=C[C@H]2O[C@@H]3[C@H](O)[C@@H](O)[C@@](C)(C34CO4)[C@@]2(CO)[C@H](O)C1=O
- H(+) (MNXM1; mnx:PROTON), H, charge 1, SMILES [H+]
- acetate (MNXM26; chebi:30089), C2H3O2, charge -1, SMILES CC(=O)[O-]
- 4-acetylnivalenol (MNXM164284; metacycM:CPD-18426), C17H22O8, charge 0, SMILES CC(=O)O[C@@H]1[C@@H](O)[C@H]2O[C@@H]3C=C(C)C(=O)[C@@H](O)[C@]3(CO)[C@]1(C)C21CO1
- H2O (WATER; mnx:WATER), H2O, charge 0, SMILES [H]O[H]
EC numbers: 3.1.1

The same reaction in each source database:
- MetaCyc RXN-17055: 4-acetylnivalenol + H2O => nivalenol + acetate + H+
